Drug: Ruplizumab (USAN/INN)
KEGG drug D05777

[Properties]
  Type: Monoclonal antibody

[Efficacy]
  Antithrombocytopenia, Immunosuppressant, Anti-CD154 antibody, Anti-CD40 ligand antibody

[Targets]
  TNFSF5 (CD154)

[Pathways of the targets]
  Cytokine-cytokine receptor interaction (hsa04060)
  Cell adhesion molecule (CAM) interaction (hsa04514)
  T cell receptor signaling pathway (hsa04660)

[Classification]
  Target-based classification of drugs > Signaling molecules and receptors > Cytokines > Tumor necrosis factors > TNFSF5 (CD154)

[Comment]
  Treatment of immune thrombocytopenic purpura and systemic lupus erythematosus

[Cross-references]
  CAS: 220651-94-5
  PubChem: 47207438
